Differentially expressed genes associated with the p53 signaling pathway
Detoxification, Apoptosis, and Immune Transcriptomic Responses of the Gill Tissue of Bay Scallop Following Exposure to the Algicide Thiazolidinedione 49. Cheng Chi, et al. Biomolecules. 2019 Aug;9(8):310. PMC6722943, F9

Differentially expressed genes associated with the p53 signaling pathway. Red, green, and white boxes indicate significantly upregulated, downregulated, and unchanged expression in the transcriptomic profile, respectively.

Automatic matches of the figure's words to Homo sapiens gene names (unchecked): CDK2, ATM, ATR, BID, MYC, PIGA, CASP9, PERP, TSC2, OAP, PTEN, MDM2, BAD, CA1
